mafba (ZFIN:ZDB-GENE-980526-515)
GO-CAM causal activity model. Organism: Danio rerio.

Annotated activities:
- mafba acts causally upstream of or within rhombomere 5 development [mutant phenotype: PMID 9012518]
- mafba acts causally upstream of or within embryonic pattern specification [mutant phenotype: PMID 15366005]
- mafba acts causally upstream of or within rhombomere 6 development [mutant phenotype: PMID 9012518]
- mafba acts causally upstream of or within lymphangiogenesis [mutant phenotype: PMID 26253536]
- mafba acts causally upstream of or within anterior/posterior pattern specification [mutant phenotype: PMID 15342476]
- mafba acts causally upstream of or within pronephric glomerulus development [mutant phenotype: PMID 25556170]
- mafba acts causally upstream of or within rhombomere boundary formation [mutant phenotype: PMID 9012518]